Pathway: enterobacterial common antigen biosynthesis
Organism: Escherichia coli O6:K15:H31 (strain 536 / UPEC)

Class: Bacterial outer membrane biogenesis

Member: TDP-N-acetylfucosamine:lipid II N-acetylfucosaminyltransferase, gene wecF (ECP_3984), UniProt Q0TAT1, EC 2.4.1.325
  beta-D-ManNAcA-(1->4)-alpha-D-GlcNAc-di-trans,octa-cis-undecaprenyl diphosphate + dTDP-4-acetamido-4,6-dideoxy-alpha-D-galactose = alpha-D-FucNAc4-(1->4)-beta-D-ManNAcA-(1->4)-D-GlcNAc-undecaprenyl diphosphate + dTDP + H(+) [RHEA:28759]
  Location: Cell inner membrane; Peripheral membrane protein
  Evidence for the pathway: by sequence model
Member: UDP-N-acetyl-D-mannosaminuronic acid transferase, gene wecG (ECP_3986), UniProt Q0TAS9, EC 2.4.1.180
  UDP-N-acetyl-alpha-D-mannosaminouronate + N-acetyl-alpha-D-glucosaminyl-di-trans,octa-cis-undecaprenyl diphosphate = beta-D-ManNAcA-(1->4)-alpha-D-GlcNAc-di-trans,octa-cis-undecaprenyl diphosphate + UDP + H(+) [RHEA:28366]
  Evidence for the pathway: by sequence model
Member: Probable ECA polymerase, gene wzyE (ECP_3985), UniProt Q0TAT0
  Location: Cell inner membrane; Multi-pass membrane protein
  Function: Probably involved in the polymerization of enterobacterial common antigen (ECA) trisaccharide repeat units.
  Evidence for the pathway: by sequence model
